Pathway figure: Metabolic pathway map of integrative flavonoid biosynthesis in safflower
Paper: Integrated metabolomics and transcriptome analysis on flavonoid biosynthesis in safflower (Carthamus tinctorius L.) under MeJA treatment. Jiang Chen, et al. BMC Plant Biol. 2020;20:353. PMC7391820, F3

Caption: The metabolic pathway map of integrative flavonoid biosynthesis in safflower. The metabolic components were mapped into the pathway of flavonoid metabolism (including flavonoid biosynthesis (ko00941); Anthocyanin biosynthesis (ko00942); Isoflavonoid biosynthesis (ko00943); Flavone and flavonol biosynthesis (ko00944). The up arrow indicates an increase in content and the down arrow indicates a decrease in content. The reported cloned genes in safflower were tagged in the map
